A human disease entry

[Genes]
* IL13 (interleukin 13)
* FOXJ1 (forkhead box J1)

[Pathways]
* Cytokine-cytokine receptor interaction (hsa04060)

[Drugs]
* Triamcinolone acetonide
* Dexamethasone
* Dexamethasone sodium phosphate
* Hydrocortisone
* Hydrocortisone sodium succinate
* Prednisolone
* Prednisolone sodium phosphate
* Prednisone
* Budesonide
* Beclomethasone dipropionate
* Beclomethasone dipropionate monohydrate
* Promethazine hydrochloride
* Clemastine fumarate
* Methylprednisolone
* Methylprednisolone sodium succinate
* Methylprednisolone acetate
* Mometasone furoate
* Fluticasone furoate
* Cortisone acetate
* Azithromycin
* Azelastine hydrochloride
* Olopatadine hydrochloride
* Ciclesonide
* Fexofenadine hydrochloride and pseudoephedrine hydrochloride
* Desloratadine and pseudoephedrine sulfate
* Montelukast sodium
* Carbinoxamine maleate
* Dexchlorpheniramine maleate
* Levocetirizine dihydrochloride
* Cyproheptadine hydrochloride
* Fexofenadine hydrochloride
* Desloratadine
* Azelastine hydrochloride and fluticasone propionate
* Olopatadine and mometasone furoate

The disease described above: Allergic rhinitis
KEGG disease H01360
Category: Immune system disease

Allergic rhinitis (AR) is an inflammation of nasal mucosa mediated by IgE-associated processes, which is characterised by pruritus, sneezing, rhinorrhoea, and nasal congestion. The development of AR entails a complex interaction between genetic predisposition and environmental exposure to different factors, of which the most important is the implicated allergen. Single-nucleotide polymorphism studies involving genes encoding for molecules implicated in the pathogenesis of AR have also been made. Such molecules comprise chemokines and their receptors, interleukins and their receptors, eosinophil peroxidase and leukotrienes, among others.

[Classification]
* Human diseases in ICD-11 classification > 12 Diseases of the respiratory system > Upper respiratory tract disorders > CA08  Vasomotor or allergic rhinitis

[Cross-references]
* ICD-11: CA08.0
* MeSH: C567078
* OMIM: 607154

[References]
* Pawankar R et al. Overview on the pathomechanisms of allergic rhinitis. Asia Pac Allergy 1:157-67 (2011) doi:10.5415/apallergy.2011.1.3.157
* Mandhane SN et al. Allergic rhinitis: an update on disease, present treatments and future prospects. Int Immunopharmacol 11:1646-62 (2011) PMID:21784174 [description, env_factor, drug]
* Korppi M et al. IL33 rs1342326 gene variation is associated with allergic rhinitis at school age after infant bronchiolitis. Acta Paediatr 109:2112-2116 (2020) PMID:31955459 [IL33]
* Li CS et al. Identification of single nucleotide polymorphisms in FOXJ1 and their association with allergic rhinitis. J Hum Genet 51:292-297 (2006) PMID:16518568 [FOXJ1]
